Enterobactin biosynthesis: steps and enzymes across species

Class: Siderophore biosynthesis. Curated in 24 organisms.

Members:
- Proofreading thioesterase EntH (EC 3.1.2.-), 20 proteins
- Enterobactin synthase component D (EC 2.7.8.-), 6 proteins: apo-[aryl-carrier protein] + CoA = holo-[aryl-carrier protein] + adenosine 3',5'-bisphosphate + H(+); apo-[peptidyl-carrier protein] + CoA = holo-[peptidyl-carrier protein] + adenosine 3',5'-bisphosphate + H(+)
- Enterobactin synthase component B (EC 6.3.2.14, 3.3.2.1), 3 proteins: 3 2,3-dihydroxybenzoate + 3 L-serine + 6 ATP = enterobactin + 6 AMP + 6 diphosphate + 4 H(+); isochorismate + H2O = (2S,3S)-2,3-dihydroxy-2,3-dihydrobenzoate + pyruvate
- Enterobactin synthase component F (EC 6.3.2.14, 6.2.1.72), 3 proteins: 3 2,3-dihydroxybenzoate + 3 L-serine + 6 ATP = enterobactin + 6 AMP + 6 diphosphate + 4 H(+); holo-[peptidyl-carrier protein] + L-serine + ATP = L-seryl-[peptidyl-carrier protein] + AMP + diphosphate
- Isochorismate synthase EntC (EC 5.4.4.2), 2 proteins: chorismate = isochorismate
- Enterobactin synthase component E (EC 6.3.2.14, 6.2.1.71), 2 proteins: 3 2,3-dihydroxybenzoate + 3 L-serine + 6 ATP = enterobactin + 6 AMP + 6 diphosphate + 4 H(+); 2,3-dihydroxybenzoate + holo-[ACP] + ATP = 2,3-dihydroxybenzoyl-[ACP] + AMP + diphosphate; 2,3-dihydroxybenzoyl-5'-AMP + holo-[ACP] = 2,3-dihydroxybenzoyl-[ACP] + AMP + H(+)
- 2,3-dihydro-2,3-dihydroxybenzoate dehydrogenase (EC 1.3.1.28), 1 protein: (2S,3S)-2,3-dihydroxy-2,3-dihydrobenzoate + NAD(+) = 2,3-dihydroxybenzoate + NADH + H(+)
- Enterobactin C-glucosyltransferase (EC 2.4.1.369), 1 protein: enterobactin + UDP-alpha-D-glucose = monoglucosyl-enterobactin + UDP; monoglucosyl-enterobactin + UDP-alpha-D-glucose = diglucosyl-enterobactin + UDP + H(+); diglucosyl-enterobactin + UDP-alpha-D-glucose = triglucosyl-enterobactin + UDP + H(+)
